EC 2.1.1.203: tRNA (cytosine34-C5)-methyltransferase (BRENDA)
Reaction: S-adenosyl-L-methionine + cytosine34 in tRNA precursor = S-adenosyl-L-homocysteine + 5-methylcytosine34 in tRNA precursor
Class: Transferases > Transferring one-carbon groups > Methyltransferases
Synonyms: cytosine-5 RNA methyltransferase, hTrm4, NOP2/Sun domain family member 2, NSUN2, RNA:m5C methyltransferase, SAKI, substrate of AIM-1/Aurora kinase B
MetaCyc pathways: tRNA methylation (yeast)

Protein:
- Homo sapiens, Mus musculus, Mammalia [Khan 2012, Hussain 2013, Moon 2014, Yuan 2014, Okamoto 2014]
- dnmA (Q54JH6) (cf. EC 2.1.1.37); Dictyostelium discoideum [Mueller 2015]
- NSUN2 (Q08J23); Homo sapiens [Brzezicha 2006, Gkatza 2019]
- Nsun2 (Q9W4M9); Drosophila melanogaster [Genenncher 2018]
- NSUN3 (Q9H649); Homo sapiens, Saccharomyces cerevisiae [Bohnsack 2019, Nakano 2016]
- pmt1 (P40999) (cf. EC 2.1.1.204); Schizosaccharomyces pombe, Schizosaccharomyces pombe 972 [Mueller 2015]

Reaction and mechanism:
- S-adenosyl-L-methionine + cytosine34 in tRNA precursor = S-adenosyl-L-homocysteine + 5-methylcytosine34 in tRNA precursor (the formation of 5-methylcytosine34 is a strictly intron-dependent process); Homo sapiens [Brzezicha 2006]

Natural substrates and products:
- NSun2 catalyzes the formation of cytosine-5 methylation in several tRNAs in vivo in tissues, including skin, liver, and testis; Mus musculus [Hussain 2013]
- levels of m5C changes site-specifically and dynamically in response to oxidative stress. All individual m5C sites showing significantly different methylation levels in NSUN2-rescued cells after 2 or 4 hours of stress. Methylation levels within the same tRNA molecule are independent from each other; Homo sapiens [Gkatza 2019]
- the Nsun2 fabricate 5-methylcytosine (m5C) in RNA molecules utilizing a dual-cysteine catalytic mechanism; Mammalia [Moon 2014]
- S-adenosyl-L-methionine + cytidine34 in mitochondrial tRNA -> S-adenosyl-L-homocysteine + 5-methylcytidine34 in mitochondrial tRNA; Homo sapiens [Nakano 2016]
- S-adenosyl-L-methionine + cytosine34 in mitochondrial tRNAMet precursor -> S-adenosyl-L-homocysteine + 5-methylcytosine34 in mitochondrial tRNAMet precursor; Homo sapiens, Saccharomyces cerevisiae [Bohnsack 2019]
- S-adenosyl-L-methionine + cytosine34 in mitochondrial tRNAMet(AUA) precursor -> S-adenosyl-L-homocysteine + 5-methylcytosine34 in mitochondrial tRNAMet(AUA) precursor; Homo sapiens [Nakano 2016]
- S-adenosyl-L-methionine + cytosine34 in tRNA -> S-adenosyl-L-homocysteine + 5-methylcytosine34 in tRNA precursor (specific modification of cytosine34 in the intron-containing yeast pre-tRNALeu(CAA)); Homo sapiens [Brzezicha 2006]
- S-adenosyl-L-methionine + cytosine34 in tRNA precursor -> S-adenosyl-L-homocysteine + 5-methylcytosine34 in tRNA precursor; Mus musculus, Homo sapiens, Drosophila melanogaster [Khan 2012, Genenncher 2018, Gkatza 2019]
- S-adenosyl-L-methionine + cytosine34 in tRNALeu(CAG) precursor -> S-adenosyl-L-homocysteine + 5-methylcytosine34 in tRNALeu(CAG) precursor; Homo sapiens [Gkatza 2019]
- S-adenosyl-L-methionine + microRNA 125b -> S-adenosyl-L-homocysteine + ? (the tRNA methyltransferase NSun2 methylates primary (pri-miR-125b), precursor (pre-miR-125b), and mature microRNA 125b (miR-125b) in vitro and in vivo); Homo sapiens [Yuan 2014]

Substrates and products:
- NSUN2-methylated tRNA sites are located in the anticodon loop (C34) and the VL (C46, C47), number of m5C per tRNA in all tRNAs or tRNA leucine, mass spectrometry, overview; Homo sapiens [Gkatza 2019]
- the enzyme forms covalent complexes with previously methylated RNA requiring S-adenosyl-L-homocysteine, the removal of this metabolite results in the disassembly of preexisting complexes; Mammalia [Moon 2014]
- the presence of a stable anticodon stem is found to be essential for formation of m5C34 of mt-tRNAMet by NSUN3; Saccharomyces cerevisiae [Bohnsack 2019]
- S-adenosyl-L-methionine + cytosine34 in mitochondrial tRNAMet(AUA) precursor -> S-adenosyl-L-homocysteine + 5-methylcytosine34 in mitochondrial tRNAMet(AUA) precursor (secondary structure of human mt-tRNAMet with modifications f5C and pseudouridine. The anticodon pairs with AUG and AUA codons, overview); Homo sapiens [Nakano 2016]
- S-adenosyl-L-methionine + cytosine34 in tRNA precursor -> S-adenosyl-L-homocysteine + 5-methylcytosine34 in tRNA precursor (specific modification of cytosine34 in the intron-containing yeast pre-tRNALeu(CAA). The hTrm4 MTase has a much narrower specificity against the yeast substrates than its yeast orthologue. The human enzyme is not able to form 5-methylcytosine34 at positions 48 and 49 of human and yeast tRNA precursors. Intron in the human pre-tRNALeu(CAA) is indispensable for the C5-methylation of cytosine in the first position of the anticodon. The modification of C34 depends on the nucleotide sequence surrounding the position to be modified and on the structure of intron-containing prolongated anticodon stem); Homo sapiens [Brzezicha 2006]
- S-adenosyl-L-methionine + cytosine34 in tRNAPro -> S-adenosyl-L-homocysteine + 5-methylcytosine34 in tRNAPro; Schizosaccharomyces pombe, Dictyostelium discoideum, Schizosaccharomyces pombe 972 [Mueller 2015]

Cofactors:
- S-adenosyl-L-methionine; Mammalia, Homo sapiens, Drosophila melanogaster, Saccharomyces cerevisiae [Moon 2014, Yuan 2014, Okamoto 2014, Genenncher 2018, Bohnsack 2019, Nakano 2016, Gkatza 2019]

Metals and ions:
- Mg2+ (required); Homo sapiens [Yuan 2014]

Activators (+):
- queuine (PMT1 is strongly stimulated by prior queuosine (Q) modification of the substrate tRNA. In vivo tRNA methylation levels are stimulated by growth of cells in queuine-containing medium, in vitro Pmt1 activity is enhanced on Q-containing RNA; and queuine-stimulated in vivo methylation is abrogated by the absence of the eukaryotic tRNA-guanine transglycosylase); Schizosaccharomyces pombe [Mueller 2015]
- queuine (the addition of queuine to the growth medium increases C38 methylation from 10 to 100%, while other cytosines remain unaffected); Dictyostelium discoideum [Mueller 2015]

Function:
- catalytic mechanism of the enzyme, comparison of NSUN family enzymes, overview. The NSUN family enzymes use the cysteine located in amino acid motif VI for the nucleophilic attack on carbon 6 of the target cytosine in RNA. In all seven human NSUN variants, the catalytic cysteine is preceded by threonine. Hydrogen bonding with the backbone carbonyl of proline and the aspartate side chain in motif IV orients the base in the active site and assists bond formation by transient protonation of the endocyclic N3 of cytidine. The activated nucleobase then accepts a methyl group from the properly positioned SAM cofactor, resulting in the formation of a carbon-carbon bond and generation of S-adenosylhomocysteine (SAH). To complete the reaction, the covalently bound methylated RNA has to be released from the protein. This elimination is assisted by the cysteine located in motif IV of NSUN proteins. This cysteine is located next to the conserved proline and acts as a base to deprotonate the tetrahedral carbon and initiate the elimination reaction that restores the unsaturated m5C heterocycle; Homo sapiens, Saccharomyces cerevisiae [Bohnsack 2019]
- four active-site residues critical for Nsun2-mediated tRNA methylation are also required for the formation of the denaturant-resistant complexes with m5C-containing RNA; Mammalia [Moon 2014]
- evolution (nonessential tRNA modifications by methyltransferases are evolutionarily conserved and have been reported to stabilize mature tRNA molecules and prevent rapid tRNA decay. The tRNA modifying enzymes, NSUN2 and METTL1, EC 2.1.1.33, are mammalian orthologues of yeast Trm4 and Trm8, which are required for protecting tRNA against tRNA decay); Homo sapiens [Okamoto 2014]
- malfunction (NSUN3-knockout cells show strong reduction in mitochondrial protein synthesis and reduced oxygen consumption, leading to deficient mitochondrial activity. Reconstitution of formation of 5-methylcytidine (m5C) at position 34 (m5C34) on mt-tRNAMet with recombinant NSUN3 in the presence of AdoMet. Two disease-associated point mutations in mt-tRNAMet that impair m5C34 formation by NSUN3, are determined, indicating that a lack of f5C34 has pathological consequences. Loss of NSUN3 causes mitochondrial dysfunction, phenotype, overview); Homo sapiens [Nakano 2016]
- malfunction (combined knockdown of NSUN2 and METTL1, EC 2.1.1.33, in HeLa cells drastically potentiate sensitivity of cells to 5-fluorouracil, but does not affect cisplatin- and paclitaxel-induced cytotoxicity, synergistic effects of NSUN2 and METTL1 double knockdown, which causes rapid tRNA(ValAAC) degradation induced by destabilizing 5-fluorouracil); Homo sapiens [Okamoto 2014]
- malfunction (in mice, a Nsun2 knockout, ablation of Nsun2 through the deletion of exon 8, leads to the gross small-size phenotype indicating weight loss with 30% reduction at 3 months old, and partial alopecia at about 10 months old, suggesting a role for NSUN2 in skin homeostasis. Nsun2-/- males are sterile. Heterozygous mice appear normal and have no visible phenotype); Mus musculus [Khan 2012]
- malfunction (in the absence of NSun2, tRNAs lack specific cytosine-5 methylation modifications, which can cause reduced protein translation rates. In NSun2-depleted testes, genes encoding Ddx4, Miwi, and Tudor domain-containing (Tdr) proteins are repressed, indicating that RNA-processing and posttranscriptional pathways are impaired. Proteins of the RNA-processing machinery are reduced in NSun2-/- testes. Loss of NSun2 specifically blocks meiotic progression of germ cells into the pachytene stage, as spermatogonial and Sertoli cells are unaffected in knockout mice. Lack of NSun2 causes a block of progression of the first prophase of male meiosis at the zygotene-pachytene stage before the chromatoid bodies first appear in the cytoplasm at the late pachytene stage. Phenotype, detailed overview); Mus musculus [Hussain 2013]
- malfunction (loss-of-function mutations in the human NSUN3 gene causes mitochondrial disorders. NSUN2-depleted cells show attenuated changes to protein synthesis rates. Protein synthesis rates of rescued NSUN2-/- cells (NSUN2) are comparable to NSUN2+/+ cells and slightly, but not significantly, reduced when the enzymatic dead version of NSUN2 K190M is expressed. Cell stress causes a strong but temporary reduction of protein synthesis, which is attenuated by loss of NSUN2. Stress induces a site-specific and dynamic loss of m5C. Mitochondrial activity is reduced and catabolic pathways enhanced in the absence of NSUN2); Homo sapiens [Gkatza 2019]
- malfunction (mutation G679R causes NSUN2 to fail to localize within the nucleolus. NSUN2, besides other RNA-methyltransferase-encoding genes, is involved in neurological disorders like intellectual disability, also called mental retardation, phenotypes, overview); Homo sapiens [Khan 2012]
- malfunction (mutation in (cytosine-5) RNA methyltransferase NSun2, which targets mostly tRNAs, impacts the expression of mobile element-derived sequences and affects DNA repeat integrity in Drosophila melanogaster. Reduced tRNA stability in the RCMT mutant indicates that tRNA-dependent processes affect mobile element expression and DNA repeat stability. NSun2 function affects mobile element expression and genome integrity in a heat shock-independent fashion. Reduced tRNA stability in both RCMT mutants indicates that tRNA-dependent processes affect mobile element expression and DNA repeat stability. NSun2 mutants show heat-shock-independent transposable element (TE) expression changes); Drosophila melanogaster [Genenncher 2018]
- malfunction (mutation of the cysteine in motif IV in human NSUN3 to alanine or serine results in a stable covalent intermediate); Saccharomyces cerevisiae [Bohnsack 2019]
- malfunction (mutation of the cysteine in motif IV in human NSUN3 to alanine or serine results in a stable covalent intermediate. Lack of NSUN3 (or ALKBH1) impairs mitochondrial translation, leading to decreased cell proliferation. Mutations in NSUN3 that lead to either aberrant splicing and frameshifting (p.Glu42Valfs*11) or the introduction of a premature stop codon (c.295C>T/p.Arg99*) have been detected in patients with a mitochondrial deficiency disorder characterized by developmental disability microcephaly, failure to thrive, recurrent increased lactate levels in plasma, muscular weakness, proximal accentuated, external ophthalmoplegia, and convergence nystagmus. Furthermore, mitochondrial disease-associated point mutations with the gene encoding mt-tRNAMet that lead to A37G and C39U substitutions have been shown to impede methylation of C34 by NSUN3. In both cases, lack of NSUN3-mediated modification impairs mitochondrial translation, leading to reduced mitochondrial function. Reduced mitochondrial translation affects the normal differentiation program); Homo sapiens [Bohnsack 2019]
- metabolism (during the maturation of the cytoplasmic tRNALeu(CAA), an m5C34 modification is also installed by the multisite-specific NSUN2 (cf. EC 2.1.1.202)); Homo sapiens, Saccharomyces cerevisiae [Bohnsack 2019]
- metabolism (formation of a covalent complex between dual-cysteine RNA:m5C methyltransferases and methylated RNA provides a unique means by which metabolic factors can influence RNA. By controlling the degree of formation of the enzyme-RNA covalent complex, S-adenosyl-L-homocysteine and pH are likely to influence the extent of m5C formation and the rate of release of methylated RNA from RNA:m5C methyltransferases. Metabolite-induced covalent complexes could plausibly affect the processing and function of m5C-containing RNAs); Mammalia [Moon 2014]
- metabolism (the nucleolus, where NSUN2 resides, can act as a stress sensor. Nucleophosmin (NPMI) is a marker for nucleolar stress, and a rapid, strong down-regulation of both NPMI and NSUN2 is observed upon arsenite treatment. Additional NSUN family members residing in the mitochondria (NSUN3, NSUN4) and cytoplasm (NSUN6) are similarly repressed in response to arsenite stress); Homo sapiens [Gkatza 2019]
- physiological function (NSUN2 (NOP2/Sun domain family, member 2) is a NOL1/NOP2/SUN domain-containing tRNA (cytosine-5-)-methyltransferase. Nonessential tRNA modifications by methyltransferases are evolutionarily conserved and have been reported to stabilize mature tRNA molecules and prevent rapid tRNA decay. The tRNA modifying enzyme NSUN2 is a mammalian orthologues of yeast Trm4, which is required for protecting tRNA against tRNA decay. Enzyme NUSN2 is not a critical regulator of cancer cell growth); Homo sapiens [Okamoto 2014]
- physiological function (NSUN2 encodes a methyltransferase that catalyzes the intron-dependent formation of 5-methylcytosine at C34 of tRNA-leu(CAA). It also functions in spindle assembly during mitosis as well as chromosome segregation); Mus musculus, Homo sapiens [Khan 2012]
- physiological function (NSUN3 is a mitochondrial tRNA m5C methyltransferase that specifically targets the wobble position (C34) of mt-tRNAMet. Mt-tRNAMet-C34 is almost fully modified in vivo, and, although bisulfite and reduced bisulfite sequencing analyses indicate the presence of some m5C at this position, the majority undergoes further oxidation by ALKBH1 to generate 5-formylcytosine (f5C), structures of modified nucleotides at position 34 and the modification pathway. 5-Formylcytosine (f5C) has a well-established role in expanding codon recognition by mt-tRNAMet during mitochondrial translation. Modification of mt-tRNAMet by NSUN3 occurs in the mitochondria); Saccharomyces cerevisiae [Bohnsack 2019]
- physiological function (NSUN3 is a mitochondrial tRNA m5C methyltransferase that specifically targets the wobble position (C34) of mt-tRNAMet. The wobble base modification(s) installed by NSUN3 and ALKBH1 likely serve to expand codon recognition by mt-tRNAMet, enabling it to fulfil these diverse functions. Mt-tRNAMet-C34 is almost fully modified in vivo, and, although bisulfite and reduced bisulfite sequencing analyses indicate the presence of some m5C at this position, the majority undergoes further oxidation by ALKBH1 to generate 5-formylcytosine (f5C), structures of modified nucleotides at position 34 and the modification pathway. 5-Formylcytosine (f5C) has a well-established role in expanding codon recognition by mt-tRNAMet during mitochondrial translation. Modification of mt-tRNAMet by NSUN3 occurs in the mitochondria); Homo sapiens [Bohnsack 2019]
- physiological function (NSun2 catalyzes the formation of cytosine-5 methylation in several tRNAs in vivo in tissues, including skin, liver, and testis. Functionally, the cytosine-5 methylation posttranscriptional modification influences translation rates, as well as correct RNA folding and stability. The mouse enzyme NSun2 is a component of the chromatoid body, NSun2 is essential for germ cell differentiation in the mouse testis. Cytosine-5 tRNA methyltransferases are dispensable for the spermatogonium and early spermatocytes); Mus musculus [Hussain 2013]
- physiological function (NSun2 protein is a highly conserved (cytosine-5) methyltransferases that methylate specific tRNAs instead of genomic DNA. NSun2 function affects repeat elements in a heat shock-independent fashion. NSun2, is an RCMT targeting the majority of tRNAs); Drosophila melanogaster [Genenncher 2018]
- physiological function (cytosine-5 RNA methylation links protein synthesis to cell metabolism. NSUN2 functions in the cell cycle to adapt dynamic protein synthesis in response to stress. Cytosine-5 RNA methylation is a metabolic sensor of external stress. NSUN2 regulates cell cycle phases and global protein synthesis during the cellular stress response. Cell stress causes a strong but temporary reduction of protein synthesis, which is attenuated by loss of NSUN2. In response to stress, the percentage of NSUN2+/+ cells decreased in the G1/G0-phase but increased in the S-phase and G2/M-phase of the cell cycle. In contrast, the cell cycle progression of NSUN2-/- cells remained stable, indicating that NSUN2-/- cells fail to adapt the cell cycle phases to the stress stimulus. A tight regulation of global protein synthesis might be needed to avoid accumulation of proteins during cell cycle arrest and repair. Dynamic changes of site-specific m5C levels require NSUN2. Site-specific tRNA methylation determines tRNA-derived fragments (tRFs) biogenesis in response to oxidative stress); Homo sapiens [Gkatza 2019]
- physiological function (in human mitochondria, the AUA codon encodes methionine via a mitochondrial transfer RNA for methionine (mt-tRNAMet) that contains 5-formylcytidine (f5C) at the first position of the anticodon (position 34). f5C34 is required for deciphering the AUA codon during protein synthesis. Biogenesis of f5C34 is initiated by S-adenosylmethionine (AdoMet)-dependent methylation catalyzed by NSUN3, a methyltransferase in mitochondria. NSUN3 methylase initiates 5-formylcytidine biogenesis in human mitochondrial tRNAMet. NSUN3 is essential for f5C34 formation); Homo sapiens [Nakano 2016]
- physiological function (methylation by NSun2 inhibits the processing of pri-miR- 125b2 into pre-miR-125b2, decreases the cleavage of pre-miR-125b2 into miR-125, and attenuates the recruitment of RISC by miR-125, thereby repressing the function of miR-125b in silencing gene expression); Homo sapiens [Yuan 2014]
- physiological function (mutations in two (cytosine-5) RNA methyltransferase NSun2 impact the accumulation of mobile element-derived sequences and DNA repeat integrity in Drosophila melanogaster. NSun2 function affects mobile element expression and genome integrity in a heat shock-independent fashion. Reduced tRNA stability in mutants indicates that tRNA-dependent processes affected mobile element expression and DNA repeat stability); Drosophila melanogaster [Genenncher 2018]
- physiological function (specific modification of cytosine34 in the intron-containing yeast pre-tRNALeu(CAA)); Homo sapiens [Brzezicha 2006]

Expression:
- down-regulated (expression of NSUN2 and at least three of its m5C RNA methyltransferase family members are repressed in response to oxidative stress. Rapid and strong downregulation of NSUN2 upon arsenite treatment); Homo sapiens [Gkatza 2019]

Localisation:
- two of the seven NSUN proteins (NSUN3 and NSUN4) are synthesized on cytoplasmic ribosomes but localize to mitochondria; Homo sapiens, Saccharomyces cerevisiae [Bohnsack 2019]
- chromatoid body; Mus musculus [Hussain 2013]
- mitochondrion (NSUN3 has been shown to localize to the mitochondrial matrix, its mitochondrial import has not been determined); Homo sapiens, Saccharomyces cerevisiae [Bohnsack 2019]
- mitochondrion (no obvious mitochondrial-targeting sequence is present in the N-terminal region of NSUN3, immunohistochemic analysis shows that NSUN3 predominantly localized in mitochondria); Homo sapiens [Nakano 2016]
- nucleolus; Homo sapiens [Brzezicha 2006, Gkatza 2019]
- nucleoplasm; Homo sapiens [Brzezicha 2006]

Source tissue:
- simultaneous overexpression of NSUN2 and METTL1, EC 2.1.1.33, is widely observed among human cancers; Homo sapiens [Okamoto 2014]
- brain; Mus musculus, Homo sapiens [Khan 2012]
- cerebellum (NSUN2 localizes to the nucleolus of Purkinje cells in the cerebellum); Mus musculus, Homo sapiens [Khan 2012]
- germ cell; Mus musculus [Hussain 2013]
- HeLa cell; Homo sapiens [Yuan 2014, Okamoto 2014, Nakano 2016]
- liver; Mus musculus [Hussain 2013]
- ovarian follicle; Drosophila melanogaster [Genenncher 2018]
- skin; Mus musculus [Hussain 2013]
- testis; Mus musculus [Hussain 2013]

Post-translational modification:
- phosphoprotein (NSUN2 is phosphorylated at Ser139 by Aurora-B to inhibit its enzymatic activity during mitosis); Homo sapiens [Okamoto 2014]

Variants:
- combined knockdown of NSUN2 and METTL1, EC 2.1.1.33, in HeLa cells; Homo sapiens [Okamoto 2014]
- generation of NSUN3 knockout cells. When the knockout strain is rescued by plasmid-encoded NSUN3, f5C34 in mt-tRNAMet is partially restored; Homo sapiens [Nakano 2016]
- generation of an insertion mutation in Drosophila NSun2 (NSun2DELTA21.5), which is viable and fertile and loses RNA methylation at known tRNA substrates. RNAi-mediated knockdown of NSun2 in follicle cells. Functional Gypsy retroviral particles can be formed in NSun2 mutants. Specific eccDNAs accumulate in RCMT mutants. RCMT mutants display reduced tRNA stability and tRNA abundance; Drosophila melanogaster [Genenncher 2018]
- generation of enzyme depeleted NSUN2-/- cells. Rescue for loss of NSUN2 by reexpressing the wild-type or enzymatic dead protein. The number of m5C per tRNA in all tRNAs or tRNA leucine is quantified by mass spectrometry in NSUN2-/- cells reexpressing wild-type NSUN2, the catalytically inactive NSUN2 K190M mutant, or the empty vector control. Reexpression of NSUN2 significantly restores 525 methylation sites when compared to the empty vector control and 431 sites when compared to K190M-overexpressing cells; Homo sapiens [Gkatza 2019]
- mutation of the cysteine in motif IV in human NSUN3 to alanine or serine results in a stable covalent intermediate; Saccharomyces cerevisiae [Bohnsack 2019]
- mutation of the cysteine in motif IV in human NSUN3 to alanine or serine results in a stable covalent intermediate. Mutations in NSUN3 that lead to either aberrant splicing and frameshifting (p.Glu42Valfs*11) or the introduction of a premature stop codon (c.295C>T/p.Arg99*) have been detected in patients with a mitochondrial deficiency disorder; Homo sapiens [Bohnsack 2019]
- siRNA-mediated knockdown of NSun2 in HeLa cells; Homo sapiens [Yuan 2014]
- A37G (naturally occurring mutation, mitochondrial disease-associated point mutations with the gene encoding mt-tRNAMet that lead to A37G substitution, impede methylation of C34 by NSUN3, lack of NSUN3-mediated modification impairs mitochondrial translation, leading to reduced mitochondrial function); Homo sapiens [Bohnsack 2019]
- C39U (naturally occurring mutation, mitochondrial disease-associated point mutations with the gene encoding mt-tRNAMet that lead to C39U substitution, impede methylation of C34 by NSUN3, lack of NSUN3-mediated modification impairs mitochondrial translation, leading to reduced mitochondrial function); Homo sapiens [Bohnsack 2019]
- G679R (site-directed mutaegensis, the mutation to arginine at this residue causes NSUN2 to fail to localize within the nucleolus); Homo sapiens [Khan 2012]
- K190M (site-directed mutagenesis); Mus musculus [Khan 2012]
- K190M (site-directed mutagenesis, catalytically inactive mutant); Homo sapiens [Gkatza 2019]

Subunits:
- x * 86471, calculated from sequence; Homo sapiens [Brzezicha 2006]

Molecular weight:
- 86471 Da (x * 86471, calculated from sequence); Homo sapiens [Brzezicha 2006]

pH optimum:
- 7.5 (assay at); Homo sapiens [Brzezicha 2006, Yuan 2014]

Temperature optimum:
- 30 °C (assay at); Homo sapiens [Brzezicha 2006]
- 37 °C (assay at); Homo sapiens [Yuan 2014]

Cloning:
- expression of the human Trm4 (hTrm4) cDNA in yeast partially complements the lack of the endogenous Trm4p enzyme; Homo sapiens [Brzezicha 2006]
- expression of wild-type and mutant enzymes in HCC1954 cells and in COS7 cells; Homo sapiens [Khan 2012]
- gene NSun2, recombinant expression of wild-type and mutant enzymes; Drosophila melanogaster [Genenncher 2018]
- recombinant expression of His-tagged NSun2 in Escherichia coli; Homo sapiens [Yuan 2014]
- transient expression of C-terminally Flag-tagged NSUN3 in HeLa cells, immunohistochemic analysis shows that NSUN3 predominantly localized in mitochondria; Homo sapiens [Nakano 2016]

Purification:
- recombinant His-tagged NSun2 from Escherichia coli by nickel affinity chromatography; Homo sapiens [Yuan 2014]

Application:
- medicine (this methyltransferase is a novel downstream Myctarget which mediates Myc-induced cell proliferation and growth. Therefore, the characterization of hTrm4 substrate specificity can be essential since this enzyme is a potential target for cancer therapies); Homo sapiens [Brzezicha 2006]
- pharmacology (enzymes NSUN2 and METTL1 are implicated in 5-fluorouracil sensitivity in HeLa cells. Interfering with methylation of tRNAs might provide a promising rationale to improve 5-fluorouracil chemotherapy of cancer); Homo sapiens [Okamoto 2014]

Names used:
- 5-methylcytosine RNA methyltransferase; Homo sapiens, Saccharomyces cerevisiae [Bohnsack 2019]
- cytosine-5 RNA methyltransferase; Mus musculus [Hussain 2013]
- cytosine-5 tRNA methyltransferase; Drosophila melanogaster [Genenncher 2018]
- DnmA; Dictyostelium discoideum [Mueller 2015]
- hTrm4; Homo sapiens [Brzezicha 2006]
- M5C RNA methyltransferase; Homo sapiens, Saccharomyces cerevisiae [Bohnsack 2019]
- NOP2/Sun domain family member 2; Homo sapiens [Okamoto 2014]
- NSUN2; Mus musculus, Homo sapiens, Mammalia, Drosophila melanogaster [Khan 2012, Hussain 2013, Moon 2014, Yuan 2014, Okamoto 2014, Genenncher 2018, Gkatza 2019]
- NSUN3; Homo sapiens, Saccharomyces cerevisiae [Bohnsack 2019, Nakano 2016]
- NSUN3 methylase; Homo sapiens [Nakano 2016]
- PMT1; Schizosaccharomyces pombe, Dictyostelium discoideum [Mueller 2015]
- RCMT; Drosophila melanogaster [Genenncher 2018]
- RNA:m5C methyltransferase; Mammalia [Moon 2014]
- SAKI; Homo sapiens [Okamoto 2014]
- substrate of AIM-1/Aurora kinase B; Homo sapiens [Okamoto 2014]

References:
[Brzezicha 2006] Brzezicha, B.; Schmidt, M.; Makalowska, I.; Jarmolowski, A.; Pienkowska, J.; Szweykowska-Kulinska, Z. Identification of human tRNA:m5C methyltransferase catalysing intron-dependent m5C formation in the first position of the anticodon of the pre-tRNA Leu(CAA) (2006), Nucleic Acids Res., 34, 6034-6043.
[Khan 2012] Khan, M.A.; Rafiq, M.A.; Noor, A.; Hussain, S.; Flores, J.V.; Rupp, V.; Vincent, A.K.; Malli, R.; Ali, G.; Khan, F.S.; Ishak, G.E.; Doherty, D.; Weksberg, R.; Ayub, M.; Windpassinger, C.; Ibrahim, S.; Frye, M.; Ansar, M.; Vincent, J.B. Mutation in NSUN2, which encodes an RNA methyltransferase, causes autosomal-recessive intellectual disability (2012), Am. J. Hum. Genet., 90, 856-863.
[Hussain 2013] Hussain, S.; Tuorto, F.; Menon, S.; Blanco, S.; Cox, C.; Flores, J.V.; Watt, S.; Kudo, N.R.; Lyko, F.; Frye, M. The mouse cytosine-5 RNA methyltransferase NSun2 is a component of the chromatoid body and required for testis differentiation (2013), Mol. Cell. Biol., 33, 1561-1570.
[Moon 2014] Moon, H.J.; Redman, K.L. Trm4 and Nsun2 RNA:m5C methyltransferases form metabolite-dependent, covalent adducts with previously methylated RNA (2014), Biochemistry, 53, 7132-7144.
[Yuan 2014] Yuan, S.; Tang, H.; Xing, J.; Fan, X.; Cai, X.; Li, Q.; Han, P.; Luo, Y.; Zhang, Z.; Jiang, B.; Dou, Y.; Gorospe, M.; Wang, W. Methylation by NSun2 represses the levels and function of microRNA 125b (2014), Mol. Cell. Biol., 34, 3630-3641.
[Okamoto 2014] Okamoto, M.; Fujiwara, M.; Hori, M.; Okada, K.; Yazama, F.; Konishi, H.; Xiao, Y.; Qi, G.; Shimamoto, F.; Ota, T.; Temme, A.; Tatsuka, M. tRNA modifying enzymes, NSUN2 and METTL1, determine sensitivity to 5-fluorouracil in HeLa cells (2014), PLoS Genet., 10, e1004639.
[Genenncher 2018] Genenncher, B.; Durdevic, Z.; Hanna, K.; Zinkl, D.; Mobin, M.B.; Senturk, N.; Da Silva, B.; Legrand, C.; Carre, C.; Lyko, F.; Schaefer, M. Mutations in cytosine-5 tRNA methyltransferases impact mobile element expression and genome stability at specific DNA repeats (2018), Cell Rep., 22, 1861-1874 .
[Bohnsack 2019] Bohnsack, K.; Hoebartner, C.; Bohnsack, M. Eukaryotic 5-methylcytosine (M5C) RNA methyltransferases mechanisms, cellular functions, and links to disease (2019), Genes (Basel), 10, 102 .
[Nakano 2016] Nakano, S.; Suzuki, T.; Kawarada, L.; Iwata, H.; Asano, K.; Suzuki, T. NSUN3 methylase initiates 5-formylcytidine biogenesis in human mitochondrial tRNAMet (2016), Nat. Chem. Biol., 12, 546-551 .
[Mueller 2015] Mueller, M.; Hartmann, M.; Schuster, I.; Bender, S.; Thuering, K.L.; Helm, M.; Katze, J.R.; Nellen, W.; Lyko, F.; Ehrenhofer-Murray, A.E. Dynamic modulation of Dnmt2-dependent tRNA methylation by the micronutrient queuine (2015), Nucleic Acids Res., 43, 10952-10962 .
[Gkatza 2019] Gkatza, N.A.; Castro, C.; Harvey, R.F.; Heiss, M.; Popis, M.C.; Blanco, S.; Borneloev, S.; Sajini, A.A.; Gleeson, J.G.; Griffin, J.L.; West, J.A.; Kellner, S.; Willis, A.E.; Dietmann, S.; Frye, M. Cytosine-5 RNA methylation links protein synthesis to cell metabolism (2019), PLoS Biol., 17, e3000297 .